Signaling transduction pathways and functional implications of EPF/EPFL, CEP, RALF, LURE, and IDA/IDL
Small Peptides: Orchestrators of Plant Growth and Developmental Processes. Shuaiqi Lu, et al. Int J Mol Sci. 2024 Jul;25(14). PMC11276966, F5

The signaling transduction pathways and functional implications of EPF/EPFL, CEP, RALF, LURE, and IDA/IDL. (A) EPFs modulate stomatal development by binding to the ER–TMM co-receptor and regulate stamen filament proliferation by interacting downstream with the ER–SERK co-receptor. (B) The binding of LURE1 to its receptor promotes the growth of pollen tubes. (C) Activation of downstream signaling pathways via the binding of RALFs to their receptors regulates the development of pollen tubes and the elongation of root cells. (D) AtCEP3 and AtCEP5 interact with CEPRs to initiate signaling cascades, thereby modulating lateral root growth. GhCEP46 binds to CEPRs to inhibit fiber length and plant height. (E) IDA/IDL’s binding with the HSL2–SERK co-receptor triggers downstream signal transduction, facilitating root cap and inflorescence detachment

Automatic matches of the figure's words to Homo sapiens gene names (unchecked): MAP2K6, FER, ANXA1, ANXA2, BAK1, TUBE1, IDUA, CTAA1, LNPEP, SERPINB6, HACD1, CAP1, SORBS1, BRD4, CAP2
